MNXR144310: sterol 3beta-glucosyltransferase

Reaction: UDP (MNXM1102128) + 3beta-Hydroxy-pregna-5,16-dien-20-one 3beta-D-glucoside (MNXM166278) = UDP-alpha-D-glucose (MNXM1364019) + 3beta-Hydroxy-pregna-5,16-dien-20-one (MNXM734341)
Not balanced or not checked.
Compounds:
- UDP (MNXM1102128; chebi:58223), C9H11N2O12P2, charge -3, SMILES O=C1C=CN([C@@H]2O[C@H](COP(=O)([O-])OP(=O)([O-])[O-])[C@@H](O)[C@H]2O)C(=O)N1
- 3beta-Hydroxy-pregna-5,16-dien-20-one 3beta-D-glucoside (MNXM166278; sabiorkM:25252)
- UDP-alpha-D-glucose (MNXM1364019; chebi:58885), C15H22N2O17P2, charge -2, SMILES O=C1C=CN([C@@H]2O[C@H](COP(=O)([O-])OP(=O)([O-])O[C@H]3O[C@H](CO)[C@@H](O)[C@H](O)[C@H]3O)[C@@H](O)[C@H]2O)C(=O)N1
- 3beta-Hydroxy-pregna-5,16-dien-20-one (MNXM734341; sabiorkM:25233)
EC numbers: 2.4.1.173 (sterol 3beta-glucosyltransferase)

The same reaction in each source database:
- SABIO-RK 10337: UDPglucose + 3beta-Hydroxy-pregna-5,16-dien-20-one = UDP + 3beta-Hydroxy-pregna-5,16-dien-20-one 3beta-D-glucoside
